Sco-GEM: Glycine and Serine Metabolism
Organism: Streptomyces coelicolor A3(2)
10 reactions and 19 genes.
The model file names no subsystems; reactions are grouped by the subsystem or pathway that their identifiers have in BiGG, VMH, KEGG or MetaCyc, so a group may be only a fragment of its pathway.

1. glycine C-acetyltransferase (GLYAT), EC 2.3.1.29
   L-2-Amino-3-oxobutanoate + CoA -> Acetyl-CoA + Glycine  (cytoplasm)
   Genes: SCO6800
   Rhea 20739; KEGG R00371; MetaNetX MNXR100313

2. glycine hydroxymethyltransferase (GHMT2r), EC 2.1.2.1
   L-Serine + 5,6,7,8-Tetrahydrofolate <-> Glycine + H2O + 5,10-Methylenetetrahydrofolate  (cytoplasm)
   Genes: glyA [SCO4837] or glyA [SCO5470] or SCO5364
   Rhea 15484; KEGG R00945; MetaNetX MNXR100142, MNXR139018

3. glycerate kinase (GLYCK2), EC 2.7.1.165
   ATP + (R)-Glycerate -> D-Glycerate 2-phosphate + ADP + H+  (cytoplasm)
   Genes: SC6G10.18 [SCO2145] or SC9C7.02 [SCO6466]
   Rhea 27380; KEGG R08572; MetaNetX MNXR100329

4. L-Homoserine:NAD+ oxidoreductase (HSDxi), EC 1.1.1.3
   L-Homoserine + NAD+ <-> L-Aspartate 4-semialdehyde + H+ + NADH  (cytoplasm)
   Genes: SCF51.19c [SCO0420] or SCO5354
   Rhea 15760; KEGG R01773; MetaNetX MNXR100735

5. phosphoglycerate dehydrogenase (PGCD), EC 1.1.1.95
   3-Phospho-D-glycerate + NAD+ -> 3-Phosphohydroxypyruvate + H+ + NADH  (cytoplasm)
   Genes: SCO3478 or SCO5515
   Rhea 12644; KEGG R01513; MetaNetX MNXR102527

6. phosphoserine transaminase (PSERT), EC 2.6.1.52
   3-Phosphohydroxypyruvate + L-Glutamate <-> 2-Oxoglutarate + O-Phospho-L-serine  (cytoplasm)
   Genes: SCD19.21c [SCO4366]
   Rhea 14332; KEGG R04173; MetaNetX MNXR103225

7. phosphoserine phosphatase (L-serine) (PSP_L), EC 3.1.3.3
   H2O + O-Phospho-L-serine <-> Phosphate + L-Serine  (cytoplasm)
   Genes: SCI28.02 [SCO1808] or SCO3691
   Rhea 21211; KEGG R00582; MetaNetX MNXR103260

8. L-serine deaminase (SERD_L), EC 4.3.1.17, 4.3.1.19
   L-Serine -> Ammonium + Pyruvate  (cytoplasm)
   Genes: sdaA [SCO5469] or SCF43A.11c [SCO0821] or 2SCK31.22 [SCO4962] or SCO7292
   KEGG R00220; MetaNetX MNXR104339

9. sarcosine oxidase (SARCOX), EC 1.5.3.1
   H2O + O2 + sarcosine -> Formaldehyde + Glycine + Hydrogen peroxide  (cytoplasm)
   Genes: G_SCO6289 [SCO6289] or G_SCO6291 [SCO6291]
   Rhea 13313; KEGG R00610; MetaNetX MNXR104272

10. L-threonine dehydrogenase (THRD), EC 1.1.1.103
   L-2-Amino-3-oxobutanoate + H+ + NADH -> NAD+ + L-Threonine  (cytoplasm)
   Genes: tdh [SCO6799]
   Rhea 13164; KEGG R01465; MetaNetX MNXR103402

Genes: glyA, SCO5364, SCO6800, SC6G10.18, SC9C7.02, SCF51.19c, SCO5354, SCO3478, SCO5515, SCD19.21c, SCI28.02, SCO3691, G_SCO6289, G_SCO6291, sdaA, SCF43A.11c, 2SCK31.22, SCO7292, tdh